Angiogenesis pathway triggered by Afa/Dr diffusely adhering E
Gut dysbiosis in cancer immunotherapy: microbiota-mediated resistance and emerging treatments. Liza Eiman, et al. Front Immunol. 2025;16(NA). PMC12415008, F2

The angiogenesis pathway triggered by Afa/Dr diffusely adhering E. coli (DAEC) begins with bacterial adhesion to intestinal epithelial cells via specific surface receptors like Decay-Accelerating Factor (Daf). This interaction activates intracellular signaling cascades, i.e. the MAPK and NF-κB pathways, which increase the transcription of hypoxia-inducible factor-1 alpha (HIF-1α). This induces the expression of vascular endothelial growth factor (VEGF) and pro-inflammatory cytokines like IL-8. These molecules collectively drive inflammation, promote epithelial-mesenchymal transition (EMT) through the upregulation of Snail and Twist pathways, and stimulate angiogenesis, supporting tumor progression

Candidate Homo sapiens genes, from OCR of the figure and alias matching: CD55, MAPK1, MAPK3, MAPK11, MAPK12, MAPK13, MAPK14, MAPK8, MAPK9, MAPK10, NFKB1, ITK, SLC22A3, SNAI1, TWIST1, CXCL8, VEGFA, VEGFB, VEGFC, VEGFD, PGF, HIF1A
